IFNLR1 (interleukin 28 receptor, alpha (interferon, lambda receptor))
Signalling relations curated in SPIKE. Organism: Homo sapiens.

Interacts with: LSM8 (Y2H) [PMID 17145710]